Pathway: Secondary metabolite biosynthesis
Organism: Monascus ruber (Mold)

Class: Secondary metabolite biosynthesis

Member: Non-reducing polyketide synthase pigA, gene pigA, UniProt A0A0S2CHA9, EC 2.3.1.-
  Cofactors: pantetheine 4'-phosphate
  Function: Non-reducing polyketide synthase; part of the gene cluster that mediates the biosynthesis of azaphilone pigments (MonAzPs), a complex mixture of compounds with a common azaphilone skeleton very widely used as food colorants (PubMed:26710605, PubMed:26946170, PubMed:28959415, PubMed:34220766). PigA catalyzes the first step of MonAzPs biosynthesis and forms the hexaketide precursor from successive condensations of five malonyl-CoA units, with a simple acetyl-CoA starter unit (PubMed:28959415). The starter acyl transferase (SAT) domain of pigA selects an acetyl-CoA starter unit, and the ketoacyl synthase (KS)-acyl transferase (AT)-acyl carrier protein (ACP) domains extend this starter unit five times with malonyl-CoA in five successive decarboxylative Claisen condensation cycles. The methyltransferase (MT) domain conducts a single C-methylation at C-4, most likely at the pentaketide stage. The reactive hexaketide chain then undergoes a product template (PT) domain-mediated C-2 to C-7 aldol cyclization to afford the first aromatic ring, followed by reductive release of the first pathway intermediate by the NADPH-dependent reductive release (R) domain (PubMed:26946170, PubMed:28959415). The role of esterase pigG is not clear, but it may play at most a supplementary role in the formation of the benzaldehyde produced by the pigA nrPKS. This very reactive benzaldehyde is intercepted by the pigC ketoreductase that to provide the first stable enzyme-free MonAzPs intermediate, 6-(4-hydroxy-2-oxopentyl)-3-methyl-2,4-dioxocyclohexane carbaldehyde, also known as M7PKS-1. The FAD-dependent monooxygenase pigN hydroxylates M7PKS-1 at C-4, which triggers the formation of the pyran ring. PigJ, pigK and pigD are involved in the acetylation of the pyran ring. PigJ and pigK form the two subunits of a dedicated fungal FAS that produces the side chain fatty acyl moiety of MonAzPs and pigD transfers the fatty acyl chain to the C-4 alcohol. PigM and pigO are involved in the elimination of the omega-1 alcohol. PigM acts as an O-acetyltransferase that synthesizes the putative O-11 acetyl intermediate whereas pigO eliminates acetic acid to yield an intermediate with a C10(11) double bond. The dehydration of the C-11 alcohol followed by the reduction of the C6(7) double bond by the NAD(P)H-dependent oxidoreductase pigE increases the electrophilicity of the C-5 ketone of the resulting acyl benzopyran. This in turn sets up the C-5 ketone for an intramolecular Knoevenagel aldol condensation with the C-20 enol of the side chain. This condensation affords the characteristic linear tricyclic carbon skeletons of the yellow pigments that serve as the common precursors for the classical yellow pigments monascin and ankaflavin, orange pigments rubopunctatin and monascorubrin, and red pigments ribropunctamine and monascorubramine. The FAD-dependent oxidoreductase pigF is especially involved in the biosynthesis of orange and red pigments via desaturation of C6(7) (PubMed:28959415).
  Evidence for the pathway: experimental (PMID:26946170, PMID:28959415, PMID:34220766)
Member: Short chain dehydrogenase pigC, gene pigC, UniProt A0A0S2CGD3, EC 1.1.1.-
  Function: Short chain dehydrogenase; part of the gene cluster that mediates the biosynthesis of azaphilone pigments (MonAzPs), a complex mixture of compounds with a common azaphilone skeleton very widely used as food colorants (PubMed:26946170, PubMed:28959415, PubMed:34220766). Within the pathway, pigC intercepts the very reactive benzaldehyde produced by the nrPKS pigA to reduce the omega-1 carbonyl to the alcohol to provide the first stable enzyme-free MonAzPs intermediate, 6-(4-hydroxy-2-oxopentyl)-3-methyl-2,4-dioxocyclohexane carbaldehyde, also known as M7PKS-1 (PubMed:26946170, PubMed:28959415). The first step of the pathway is performed by the nrPKS pigA that forms the hexaketide precursor from successive condensations of five malonyl-CoA units, with a simple acetyl-CoA starter unit. The role of esterase pigG is not clear, but it may play at most a supplementary role in the formation of the benzaldehyde produced by the pigA nrPKS. This very reactive benzaldehyde is intercepted by the pigC ketoreductase that to provide the first stable enzyme-free MonAzPs intermediate, M7PKS-1. The FAD-dependent monooxygenase pigN hydroxylates M7PKS-1 at C-4, which triggers the formation of the pyran ring. PigJ, pigK and pigD are involved in the acetylation of the pyran ring. PigJ and pigK form the two subunits of a dedicated fungal FAS that produces the side chain fatty acyl moiety of MonAzPs and pigD transfers the fatty acyl chain to the C-4 alcohol. PigM and pigO are involved in the elimination of the omega-1 alcohol. PigM acts as an O-acetyltransferase that synthesizes the putative O-11 acetyl intermediate whereas pigO eliminates acetic acid to yield an intermediate with a C10(11) double bond. The dehydration of the C-11 alcohol followed by the reduction of the C6(7) double bond by the NAD(P)H-dependent oxidoreductase pigE increases the electrophilicity of the C-5 ketone of the resulting acyl benzopyran. This in turn sets up the C-5 ketone for an intramolecular Knoevenagel aldol condensation with the C-20 enol of the side chain. This condensation affords the characteristic linear tricyclic carbon skeletons of the yellow pigments that serve as the common precursors for the classical yellow pigments monascin and ankaflavin, orange pigments rubopunctatin and monascorubrin, and red pigments ribropunctamine and monascorubramine. The FAD-dependent oxidoreductase pigF is especially involved in the biosynthesis of orange and red pigments via desaturation of C6(7) (PubMed:28959415).
  Evidence for the pathway: experimental (PMID:26946170, PMID:28959415)
Member: O-acyltransferase pigD, gene pigD, UniProt M9QUV5, EC 2.3.1.-
  Function: O-acetyltransferase; part of the gene cluster that mediates the biosynthesis of azaphilone pigments (MonAzPs), a complex mixture of compounds with a common azaphilone skeleton very widely used as food colorants (PubMed:26946170, PubMed:28959415, PubMed:34220766). Within the pathway, pigD directly transfers the fatty acyl chain from the beta-ketoacyl-ACP produced by the pigJ-pigK fatty acid synthase (FAS) to the C-4 alcohol (PubMed:28959415). The first step of the pathway is performed by the nrPKS pigA that forms the hexaketide precursor from successive condensations of five malonyl-CoA units, with a simple acetyl-CoA starter unit. The role of esterase pigG is not clear, but it may play at most a supplementary role in the formation of the benzaldehyde produced by the pigA nrPKS. This very reactive benzaldehyde is intercepted by the pigC ketoreductase that to provide the first stable enzyme-free MonAzPs intermediate, 6-(4-hydroxy-2-oxopentyl)-3-methyl-2,4-dioxocyclohexane carbaldehyde, also known as M7PKS-1. The FAD-dependent monooxygenase pigN hydroxylates M7PKS-1 at C-4, which triggers the formation of the pyran ring. PigJ, pigK and pigD are involved in the acetylation of the pyran ring. PigJ and pigK form the two subunits of a dedicated fungal FAS that produces the side chain fatty acyl moiety of MonAzPs and pigD transfers the fatty acyl chain to the C-4 alcohol. PigM and pigO are involved in the elimination of the omega-1 alcohol. PigM acts as an O-acetyltransferase that synthesizes the putative O-11 acetyl intermediate whereas pigO eliminates acetic acid to yield an intermediate with a C10(11) double bond. The dehydration of the C-11 alcohol followed by the reduction of the C6(7) double bond by the NAD(P)H-dependent oxidoreductase pigE increases the electrophilicity of the C-5 ketone of the resulting acyl benzopyran. This in turn sets up the C-5 ketone for an intramolecular Knoevenagel aldol condensation with the C-20 enol of the side chain. This condensation affords the characteristic linear tricyclic carbon skeletons of the yellow pigments that serve as the common precursors for the classical yellow pigments monascin and ankaflavin, orange pigments rubopunctatin and monascorubrin, and red pigments ribropunctamine and monascorubramine. The FAD-dependent oxidoreductase pigF is especially involved in the biosynthesis of orange and red pigments via desaturation of C6(7) (PubMed:28959415).
  Evidence for the pathway: experimental (PMID:26946170, PMID:28959415)
Member: Aldo-keto reductase pigE, gene pigE, UniProt V5NZC3, EC 1.-.-.-
  Function: Aldo-keto reductase; part of the gene cluster that mediates the biosynthesis of azaphilone pigments (MonAzPs), a complex mixture of compounds with a common azaphilone skeleton very widely used as food colorants (PubMed:24162083, PubMed:26946170, PubMed:28959415, PubMed:34220766). Within the pathway, pigE is involved in the dehydration of the C-11 alcohol followed by the reduction of the C6(7) double bond which increases the electrophilicity of the C-5 ketone of the resulting acyl benzopyran and allows the intramolecular Knoevenagel aldol condensation with the C-20 enol of the side chain to yield the characteristic linear tricyclic carbon skeletons of the yellow pigments (PubMed:28959415). The first step of the pathway is performed by the nrPKS pigA that forms the hexaketide precursor from successive condensations of five malonyl-CoA units, with a simple acetyl-CoA starter unit. The role of esterase pigG is not clear, but it may play at most a supplementary role in the formation of the benzaldehyde produced by the pigA nrPKS. This very reactive benzaldehyde is intercepted by the pigC ketoreductase that to provide the first stable enzyme-free MonAzPs intermediate, 6-(4-hydroxy-2-oxopentyl)-3-methyl-2,4-dioxocyclohexane carbaldehyde, also known as M7PKS-1. The FAD-dependent monooxygenase pigN hydroxylates M7PKS-1 at C-4, which triggers the formation of the pyran ring. PigJ, pigK and pigD are involved in the acetylation of the pyran ring. PigJ and pigK form the two subunits of a dedicated fungal FAS that produces the side chain fatty acyl moiety of MonAzPs and pigD transfers the fatty acyl chain to the C-4 alcohol. PigM and pigO are involved in the elimination of the omega-1 alcohol. PigM acts as an O-acetyltransferase that synthesizes the putative O-11 acetyl intermediate whereas pigO eliminates acetic acid to yield an intermediate with a C10(11) double bond. The dehydration of the C-11 alcohol followed by the reduction of the C6(7) double bond by the NAD(P)H-dependent oxidoreductase pigE increases the electrophilicity of the C-5 ketone of the resulting acyl benzopyran. This in turn sets up the C-5 ketone for an intramolecular Knoevenagel aldol condensation with the C-20 enol of the side chain. This condensation affords the characteristic linear tricyclic carbon skeletons of the yellow pigments that serve as the common precursors for the classical yellow pigments monascin and ankaflavin, orange pigments rubopunctatin and monascorubrin, and red pigments ribropunctamine and monascorubramine. The FAD-dependent oxidoreductase pigF is especially involved in the biosynthesis of orange and red pigments via desaturation of C6(7) (PubMed:28959415).
  Evidence for the pathway: experimental (PMID:26946170, PMID:28959415)
Member: FAD-dependent oxidoreductase pigF, gene pigF, UniProt A0A1P8VFM2, EC 1.21.-.-
  Cofactors: FAD
  Location: Cell membrane; Lipid-anchor, GPI-anchor
  Function: FAD-dependent oxidoreductase; part of the gene cluster that mediates the biosynthesis of azaphilone pigments (MonAzPs), a complex mixture of compounds with a common azaphilone skeleton very widely used as food colorants (PubMed:26946170, PubMed:28959415, PubMed:34220766). Within the pathway, pigF desaturates C6(7) to afford the orange and red pigments from yellow pigments (PubMed:28959415). The first step of the pathway is performed by the nrPKS pigA that forms the hexaketide precursor from successive condensations of five malonyl-CoA units, with a simple acetyl-CoA starter unit. The role of esterase pigG is not clear, but it may play at most a supplementary role in the formation of the benzaldehyde produced by the pigA nrPKS. This very reactive benzaldehyde is intercepted by the pigC ketoreductase that to provide the first stable enzyme-free MonAzPs intermediate, 6-(4-hydroxy-2-oxopentyl)-3-methyl-2,4-dioxocyclohexane carbaldehyde, also known as M7PKS-1. The FAD-dependent monooxygenase pigN hydroxylates M7PKS-1 at C-4, which triggers the formation of the pyran ring. PigJ, pigK and pigD are involved in the acetylation of the pyran ring. PigJ and pigK form the two subunits of a dedicated fungal FAS that produces the side chain fatty acyl moiety of MonAzPs and pigD transfers the fatty acyl chain to the C-4 alcohol. PigM and pigO are involved in the elimination of the omega-1 alcohol. PigM acts as an O-acetyltransferase that synthesizes the putative O-11 acetyl intermediate whereas pigO eliminates acetic acid to yield an intermediate with a C10(11) double bond. The dehydration of the C-11 alcohol followed by the reduction of the C6(7) double bond by the NAD(P)H-dependent oxidoreductase pigE increases the electrophilicity of the C-5 ketone of the resulting acyl benzopyran. This in turn sets up the C-5 ketone for an intramolecular Knoevenagel aldol condensation with the C-20 enol of the side chain. This condensation affords the characteristic linear tricyclic carbon skeletons of the yellow pigments that serve as the common precursors for the classical yellow pigments monascin and ankaflavin, orange pigments rubopunctatin and monascorubrin, and red pigments ribropunctamine and monascorubramine. The FAD-dependent oxidoreductase pigF is especially involved in the biosynthesis of orange and red pigments via desaturation of C6(7) (PubMed:28959415).
  Evidence for the pathway: experimental (PMID:26946170, PMID:28959415)
Member: Esterase pigG, gene pigG, UniProt A0A1P8VFN0, EC 3.1.2.-
  Function: Esterase; part of the gene cluster that mediates the biosynthesis of azaphilone pigments (MonAzPs), a complex mixture of compounds with a common azaphilone skeleton very widely used as food colorants (PubMed:26946170, PubMed:28959415, PubMed:34220766). Within the pathway, pigG may assist the nrPKS pigA in the biosynthesis of the hexaketide precursor (PubMed:28959415). The first step of the pathway is performed by the nrPKS pigA that forms the hexaketide precursor from successive condensations of five malonyl-CoA units, with a simple acetyl-CoA starter unit. The role of esterase pigG is not clear, but it may play at most a supplementary role in the formation of the benzaldehyde produced by the pigA nrPKS. This very reactive benzaldehyde is intercepted by the pigC ketoreductase that to provide the first stable enzyme-free MonAzPs intermediate, 6-(4-hydroxy-2-oxopentyl)-3-methyl-2,4-dioxocyclohexane carbaldehyde, also known as M7PKS-1. The FAD-dependent monooxygenase pigN hydroxylates M7PKS-1 at C-4, which triggers the formation of the pyran ring. PigJ, pigK and pigD are involved in the acetylation of the pyran ring. PigJ and pigK form the two subunits of a dedicated fungal FAS that produces the side chain fatty acyl moiety of MonAzPs and pigD transfers the fatty acyl chain to the C-4 alcohol. PigM and pigO are involved in the elimination of the omega-1 alcohol. PigM acts as an O-acetyltransferase that synthesizes the putative O-11 acetyl intermediate whereas pigO eliminates acetic acid to yield an intermediate with a C10(11) double bond. The dehydration of the C-11 alcohol followed by the reduction of the C6(7) double bond by the NAD(P)H-dependent oxidoreductase pigE increases the electrophilicity of the C-5 ketone of the resulting acyl benzopyran. This in turn sets up the C-5 ketone for an intramolecular Knoevenagel aldol condensation with the C-20 enol of the side chain. This condensation affords the characteristic linear tricyclic carbon skeletons of the yellow pigments that serve as the common precursors for the classical yellow pigments monascin and ankaflavin, orange pigments rubopunctatin and monascorubrin, and red pigments ribropunctamine and monascorubramine. The FAD-dependent oxidoreductase pigF is especially involved in the biosynthesis of orange and red pigments via desaturation of C6(7) (PubMed:28959415).
  Evidence for the pathway: experimental (PMID:26946170, PMID:28959415)
Member: Dehydrogenase pigH, gene pigH, UniProt A0A1P8VF85, EC 1.-.-.-
  Location: Membrane; Single-pass membrane protein
  Function: Dehydrogenase; part of the gene cluster that mediates the biosynthesis of azaphilone pigments (MonAzPs), a complex mixture of compounds with a common azaphilone skeleton very widely used as food colorants (PubMed:26946170, PubMed:28959415, PubMed:34220766). Within the pathway, pigH might be involved in the late steps of yellow pigments monascin and ankaflavin biosynthesis (PubMed:28959415). The first step of the pathway is performed by the nrPKS pigA that forms the hexaketide precursor from successive condensations of five malonyl-CoA units, with a simple acetyl-CoA starter unit. The role of esterase pigG is not clear, but it may play at most a supplementary role in the formation of the benzaldehyde produced by the pigA nrPKS. This very reactive benzaldehyde is intercepted by the pigC ketoreductase that to provide the first stable enzyme-free MonAzPs intermediate, 6-(4-hydroxy-2-oxopentyl)-3-methyl-2,4-dioxocyclohexane carbaldehyde, also known as M7PKS-1. The FAD-dependent monooxygenase pigN hydroxylates M7PKS-1 at C-4, which triggers the formation of the pyran ring. PigJ, pigK and pigD are involved in the acetylation of the pyran ring. PigJ and pigK form the two subunits of a dedicated fungal FAS that produces the side chain fatty acyl moiety of MonAzPs and pigD transfers the fatty acyl chain to the C-4 alcohol. PigM and pigO are involved in the elimination of the omega-1 alcohol. PigM acts as an O-acetyltransferase that synthesizes the putative O-11 acetyl intermediate whereas pigO eliminates acetic acid to yield an intermediate with a C10(11) double bond. The dehydration of the C-11 alcohol followed by the reduction of the C6(7) double bond by the NAD(P)H-dependent oxidoreductase pigE increases the electrophilicity of the C-5 ketone of the resulting acyl benzopyran. This in turn sets up the C-5 ketone for an intramolecular Knoevenagel aldol condensation with the C-20 enol of the side chain. This condensation affords the characteristic linear tricyclic carbon skeletons of the yellow pigments that serve as the common precursors for the classical yellow pigments monascin and ankaflavin, orange pigments rubopunctatin and monascorubrin, and red pigments ribropunctamine and monascorubramine. The FAD-dependent oxidoreductase pigF is especially involved in the biosynthesis of orange and red pigments via desaturation of C6(7) (PubMed:28959415).
  Evidence for the pathway: experimental (PMID:26946170, PMID:28959415)
Member: Fatty acid synthase alpha subunit pigJ, gene pigJ, UniProt A0A1D5AG16, EC 2.3.1.86, 1.1.1.100, 2.3.1.41
  acetyl-CoA + n malonyl-CoA + 2n NADPH + 4n H(+) = a long-chain-acyl-CoA + n CoA + n CO2 + 2n NADP(+).
  a fatty acyl-[ACP] + malonyl-[ACP] + H(+) = a 3-oxoacyl-[ACP] + holo-[ACP] + CO2 [RHEA:22836]
  a (3R)-hydroxyacyl-[ACP] + NADP(+) = a 3-oxoacyl-[ACP] + NADPH + H(+) [RHEA:17397]
  Function: Fatty acid synthase alpha subunit; part of the gene cluster that mediates the biosynthesis of azaphilone pigments (MonAzPs), a complex mixture of compounds with a common azaphilone skeleton very widely used as food colorants (PubMed:26946170, PubMed:28959415, PubMed:34220766). PigJ and pigK form the two subunits of a dedicated fungal fatty acid synthase (FAS) that produces the side chain fatty acyl moiety of MonAzPs, a beta-keto fatty acid. The chain length control of the pigJ-pigK FAS is somewhat flexible as MonAzPs features either a beta-ketooctanoic or a beta-ketodecanoic acid moiety. The beta-ketoacyl-ACP probably serves as the substrate for the acetyltransferase pigD that directly transfers the fatty acyl chain to the C-4 alcohol of the pyran ring (PubMed:28959415). The first step of the pathway is performed by the nrPKS pigA that forms the hexaketide precursor from successive condensations of five malonyl-CoA units, with a simple acetyl-CoA starter unit. The role of esterase pigG is not clear, but it may play at most a supplementary role in the formation of the benzaldehyde produced by the pigA nrPKS. This very reactive benzaldehyde is intercepted by the pigC ketoreductase that to provide the first stable enzyme-free MonAzPs intermediate, 6-(4-hydroxy-2-oxopentyl)-3-methyl-2,4-dioxocyclohexane carbaldehyde, also known as M7PKS-1. The FAD-dependent monooxygenase pigN hydroxylates M7PKS-1 at C-4, which triggers the formation of the pyran ring. PigJ, pigK and pigD are involved in the acetylation of the pyran ring. PigJ and pigK form the two subunits of a dedicated fungal FAS that produces the side chain fatty acyl moiety of MonAzPs and pigD transfers the fatty acyl chain to the C-4 alcohol. PigM and pigO are involved in the elimination of the omega-1 alcohol. PigM acts as an O-acetyltransferase that synthesizes the putative O-11 acetyl intermediate whereas pigO eliminates acetic acid to yield an intermediate with a C10(11) double bond. The dehydration of the C-11 alcohol followed by the reduction of the C6(7) double bond by the NAD(P)H-dependent oxidoreductase pigE increases the electrophilicity of the C-5 ketone of the resulting acyl benzopyran. This in turn sets up the C-5 ketone for an intramolecular Knoevenagel aldol condensation with the C-20 enol of the side chain. This condensation affords the characteristic linear tricyclic carbon skeletons of the yellow pigments that serve as the common precursors for the classical yellow pigments monascin and ankaflavin, orange pigments rubopunctatin and monascorubrin, and red pigments ribropunctamine and monascorubramine. The FAD-dependent oxidoreductase pigF is especially involved in the biosynthesis of orange and red pigments via desaturation of C6(7) (PubMed:28959415).
  Evidence for the pathway: experimental (PMID:26946170, PMID:28959415)
Member: Fatty acid synthase beta subunit pigK, gene pigK, UniProt A0A1C8AX29, EC 2.3.1.86, 3.1.2.14, 2.3.1.39, 4.2.1.59, 1.3.1.9, 2.3.1.38
  acetyl-CoA + n malonyl-CoA + 2n NADPH + 4n H(+) = a long-chain-acyl-CoA + n CoA + n CO2 + 2n NADP(+).
  holo-[ACP] + acetyl-CoA = acetyl-[ACP] + CoA [RHEA:41788]
  holo-[ACP] + malonyl-CoA = malonyl-[ACP] + CoA [RHEA:41792]
  a (3R)-hydroxyacyl-[ACP] = a (2E)-enoyl-[ACP] + H2O [RHEA:13097]
  a 2,3-saturated acyl-[ACP] + NAD(+) = a (2E)-enoyl-[ACP] + NADH + H(+) [RHEA:10240]
  (9Z)-octadecenoyl-[ACP] + H2O = (9Z)-octadecenoate + holo-[ACP] + H(+) [RHEA:15057]
  Function: Fatty acid synthase subunit beta; part of the gene cluster that mediates the biosynthesis of azaphilone pigments (MonAzPs), a complex mixture of compounds with a common azaphilone skeleton very widely used as food colorants (PubMed:26946170, PubMed:28959415, PubMed:34220766). PigJ and pigK form the two subunits of a dedicated fungal fatty acid synthase (FAS) that produces the side chain fatty acyl moiety of MonAzPs, a beta-keto fatty acid. The chain length control of the pigJ-pigK FAS is somewhat flexible as MonAzPs features either a beta-ketooctanoic or a beta-ketodecanoic acid moiety. The beta-ketoacyl-ACP probably serves as the substrate for the acetyltransferase pigD that directly transfers the fatty acyl chain to the C-4 alcohol of the pyran ring (PubMed:28959415). The first step of the pathway is performed by the nrPKS pigA that forms the hexaketide precursor from successive condensations of five malonyl-CoA units, with a simple acetyl-CoA starter unit. The role of esterase pigG is not clear, but it may play at most a supplementary role in the formation of the benzaldehyde produced by the pigA nrPKS. This very reactive benzaldehyde is intercepted by the pigC ketoreductase that to provide the first stable enzyme-free MonAzPs intermediate, 6-(4-hydroxy-2-oxopentyl)-3-methyl-2,4-dioxocyclohexane carbaldehyde, also known as M7PKS-1. The FAD-dependent monooxygenase pigN hydroxylates M7PKS-1 at C-4, which triggers the formation of the pyran ring. PigJ, pigK and pigD are involved in the acetylation of the pyran ring. PigJ and pigK form the two subunits of a dedicated fungal FAS that produces the side chain fatty acyl moiety of MonAzPs and pigD transfers the fatty acyl chain to the C-4 alcohol. PigM and pigO are involved in the elimination of the omega-1 alcohol. PigM acts as an O-acetyltransferase that synthesizes the putative O-11 acetyl intermediate whereas pigO eliminates acetic acid to yield an intermediate with a C10(11) double bond. The dehydration of the C-11 alcohol followed by the reduction of the C6(7) double bond by the NAD(P)H-dependent oxidoreductase pigE increases the electrophilicity of the C-5 ketone of the resulting acyl benzopyran. This in turn sets up the C-5 ketone for an intramolecular Knoevenagel aldol condensation with the C-20 enol of the side chain. This condensation affords the characteristic linear tricyclic carbon skeletons of the yellow pigments that serve as the common precursors for the classical yellow pigments monascin and ankaflavin, orange pigments rubopunctatin and monascorubrin, and red pigments ribropunctamine and monascorubramine. The FAD-dependent oxidoreductase pigF is especially involved in the biosynthesis of orange and red pigments via desaturation of C6(7) (PubMed:28959415).
  Evidence for the pathway: experimental (PMID:26946170, PMID:28959415)
Member: O-acetyltransferase pigM, gene pigM, UniProt A0A1P8VF93, EC 2.3.1.-
  Function: O-acetyltransferase; part of the gene cluster that mediates the biosynthesis of azaphilone pigments (MonAzPs), a complex mixture of compounds with a common azaphilone skeleton very widely used as food colorants (PubMed:26946170, PubMed:28959415, PubMed:34220766). PigM and pigO are involved in the elimination of the omega-1 alcohol with pigM acting as an O-acetyltransferase that synthesizes the O-11 acetyl intermediate whereas pigO eliminates acetic acid to yield an intermediate with a C10(11) double bond (PubMed:28959415). The first step of the pathway is performed by the nrPKS pigA that forms the hexaketide precursor from successive condensations of five malonyl-CoA units, with a simple acetyl-CoA starter unit. The role of esterase pigG is not clear, but it may play at most a supplementary role in the formation of the benzaldehyde produced by the pigA nrPKS. This very reactive benzaldehyde is intercepted by the pigC ketoreductase that to provide the first stable enzyme-free MonAzPs intermediate, 6-(4-hydroxy-2-oxopentyl)-3-methyl-2,4-dioxocyclohexane carbaldehyde, also known as M7PKS-1. The FAD-dependent monooxygenase pigN hydroxylates M7PKS-1 at C-4, which triggers the formation of the pyran ring. PigJ, pigK and pigD are involved in the acetylation of the pyran ring. PigJ and pigK form the two subunits of a dedicated fungal FAS that produces the side chain fatty acyl moiety of MonAzPs and pigD transfers the fatty acyl chain to the C-4 alcohol. PigM and pigO are involved in the elimination of the omega-1 alcohol. PigM acts as an O-acetyltransferase that synthesizes the putative O-11 acetyl intermediate whereas pigO eliminates acetic acid to yield an intermediate with a C10(11) double bond. The dehydration of the C-11 alcohol followed by the reduction of the C6(7) double bond by the NAD(P)H-dependent oxidoreductase pigE increases the electrophilicity of the C-5 ketone of the resulting acyl benzopyran. This in turn sets up the C-5 ketone for an intramolecular Knoevenagel aldol condensation with the C-20 enol of the side chain. This condensation affords the characteristic linear tricyclic carbon skeletons of the yellow pigments that serve as the common precursors for the classical yellow pigments monascin and ankaflavin, orange pigments rubopunctatin and monascorubrin, and red pigments ribropunctamine and monascorubramine. The FAD-dependent oxidoreductase pigF is especially involved in the biosynthesis of orange and red pigments via desaturation of C6(7) (PubMed:28959415).
  Evidence for the pathway: experimental (PMID:26946170, PMID:28959415)
Member: FAD-dependent monooxygenase pigN, gene pigN, UniProt A0A0U2JT37, EC 1.-.-.-
  Cofactors: FAD
  Function: FAD-dependent monooxygenase; part of the gene cluster that mediates the biosynthesis of azaphilone pigments (MonAzPs), a complex mixture of compounds with a common azaphilone skeleton very widely used as food colorants (PubMed:26946170, PubMed:28959415, PubMed:34220766). Within the pathway, pigN hydroxylates the benzaldehyde M7PKS-1 intermediate at C-4 to form the pyran ring (PubMed:28959415). The first step of the pathway is performed by the nrPKS pigA that forms the hexaketide precursor from successive condensations of five malonyl-CoA units, with a simple acetyl-CoA starter unit. The role of esterase pigG is not clear, but it may play at most a supplementary role in the formation of the benzaldehyde produced by the pigA nrPKS. This very reactive benzaldehyde is intercepted by the pigC ketoreductase that to provide the first stable enzyme-free MonAzPs intermediate, 6-(4-hydroxy-2-oxopentyl)-3-methyl-2,4-dioxocyclohexane carbaldehyde, also known as M7PKS-1. The FAD-dependent monooxygenase pigN hydroxylates M7PKS-1 at C-4, which triggers the formation of the pyran ring. PigJ, pigK and pigD are involved in the acetylation of the pyran ring. PigJ and pigK form the two subunits of a dedicated fungal FAS that produces the side chain fatty acyl moiety of MonAzPs and pigD transfers the fatty acyl chain to the C-4 alcohol. PigM and pigO are involved in the elimination of the omega-1 alcohol. PigM acts as an O-acetyltransferase that synthesizes the putative O-11 acetyl intermediate whereas pigO eliminates acetic acid to yield an intermediate with a C10(11) double bond. The dehydration of the C-11 alcohol followed by the reduction of the C6(7) double bond by the NAD(P)H-dependent oxidoreductase pigE increases the electrophilicity of the C-5 ketone of the resulting acyl benzopyran. This in turn sets up the C-5 ketone for an intramolecular Knoevenagel aldol condensation with the C-20 enol of the side chain. This condensation affords the characteristic linear tricyclic carbon skeletons of the yellow pigments that serve as the common precursors for the classical yellow pigments monascin and ankaflavin, orange pigments rubopunctatin and monascorubrin, and red pigments ribropunctamine and monascorubramine. The FAD-dependent oxidoreductase pigF is especially involved in the biosynthesis of orange and red pigments via desaturation of C6(7) (PubMed:28959415).
  Evidence for the pathway: experimental (PMID:26946170, PMID:28959415)
Member: Acetyltransferase pigO, gene pigO, UniProt A0A2Z1UAF5, EC 2.3.1.-
  Function: Acetyltransferase; part of the gene cluster that mediates the biosynthesis of azaphilone pigments (MonAzPs), a complex mixture of compounds with a common azaphilone skeleton very widely used as food colorants (PubMed:26946170, PubMed:28959415, PubMed:34220766). PigM and pigO are involved in the elimination of the omega-1 alcohol with pigM acting as an O-acetyltransferase that synthesizes the O-11 acetyl intermediate whereas pigO eliminates acetic acid to yield an intermediate with a C10(11) double bond (PubMed:28959415). The first step of the pathway is performed by the nrPKS pigA that forms the hexaketide precursor from successive condensations of five malonyl-CoA units, with a simple acetyl-CoA starter unit. The role of esterase pigG is not clear, but it may play at most a supplementary role in the formation of the benzaldehyde produced by the pigA nrPKS. This very reactive benzaldehyde is intercepted by the pigC ketoreductase that to provide the first stable enzyme-free MonAzPs intermediate, 6-(4-hydroxy-2-oxopentyl)-3-methyl-2,4-dioxocyclohexane carbaldehyde, also known as M7PKS-1. The FAD-dependent monooxygenase pigN hydroxylates M7PKS-1 at C-4, which triggers the formation of the pyran ring. PigJ, pigK and pigD are involved in the acetylation of the pyran ring. PigJ and pigK form the two subunits of a dedicated fungal FAS that produces the side chain fatty acyl moiety of MonAzPs and pigD transfers the fatty acyl chain to the C-4 alcohol. PigM and pigO are involved in the elimination of the omega-1 alcohol. PigM acts as an O-acetyltransferase that synthesizes the putative O-11 acetyl intermediate whereas pigO eliminates acetic acid to yield an intermediate with a C10(11) double bond. The dehydration of the C-11 alcohol followed by the reduction of the C6(7) double bond by the NAD(P)H-dependent oxidoreductase pigE increases the electrophilicity of the C-5 ketone of the resulting acyl benzopyran. This in turn sets up the C-5 ketone for an intramolecular Knoevenagel aldol condensation with the C-20 enol of the side chain. This condensation affords the characteristic linear tricyclic carbon skeletons of the yellow pigments that serve as the common precursors for the classical yellow pigments monascin and ankaflavin, orange pigments rubopunctatin and monascorubrin, and red pigments ribropunctamine and monascorubramine. The FAD-dependent oxidoreductase pigF is especially involved in the biosynthesis of orange and red pigments via desaturation of C6(7) (PubMed:28959415).
  Evidence for the pathway: experimental (PMID:26946170, PMID:28959415)
